Predicted human protein complexes, hu.MAP 2.0, confidence level 2 of 5 (1 is the highest)

Complex 01046: CLPB, HAX1
Complex 01047: RAB27B, SYTL2, SYTL5, SYTL1, SYTL4
Complex 01051: PATL1, LSM5
Complex 01058: SLC2A14, SLC2A3
Complex 01064: RAB8B, RAB8A
Complex 01065: ATP6V0D1, ATP6V1B2, ATP6V1A, ATP6V1D
Complex 01075: DNAJB2, DNAJB8
Complex 01076: RNF40, WAC
Complex 01077: MYH7B, MYH8, TPM1, TPM3, MYH1
Complex 01083: NSA2, GNL2
Complex 01093: FKBP1B, ACVR1
Complex 01098: NUP62CL, NUP58, NUP54
Complex 01101: PRPF19, KNSTRN, PLRG1, ZDBF2
Complex 01111: ZC3H15, LRRC41, DRG1
Complex 01112: ARHGAP42, DEF6
Complex 01117: VPS45, STX16, RBSN
Complex 01125: ERCC5, MNAT1, CCNH, CDK7
Complex 01128: ARHGAP26, ARHGAP10, OPHN1
Complex 01129: GGT1, GGT2
Complex 01130: PABPC1, HSPA8, HSPA9
Complex 01134: ARHGAP8, HTR3C, PRR5-ARHGAP8
Complex 01139: RTCB, DDX1
Complex 01144: TP53RK, LAGE3, TPRKB, OSGEP, GON7
Complex 01147: LMNB1, LMNB2, LMNA
Complex 01149: FOXN3, AK3
Complex 01152: PDIA3, IVD
Complex 01158: FCGR2B, FCGR2C, FCGR2A
Complex 01174: SFSWAP, CFAP20
Complex 01179: TSG101, VPS37B, VPS37C, MVB12A
Complex 01182: PRRC2B, EIF3CL, EIF3G, EIF3B, EIF3M, EIF3F, EIF3H, EIF3I, EIF3E, EIF3D, EIF3C, EIF3K, EIF3A, EIF3L
Complex 01190: ANAPC13, ANAPC16, ANAPC10, ANAPC2, ANAPC4, ANAPC1, ANAPC7, ANAPC5, CDC27, CDC23, CDC16, CDC26, FZR1
Complex 01197: HIBADH, QDPR
Complex 01203: CSNK1A1L, FAM170A, CSNK1A1
Complex 01217: CEP120, HLX
Complex 01227: DCAF15, ZEB1
Complex 01228: PRDX3, PRDX1, PRDX2
Complex 01231: TESPA1, ITPR1, ITPR3, ITPR2, BOK
Complex 01233: MYLK4, HSP90AB3P
Complex 01234: DCP1B, DDX6
Complex 01238: MAP2K3, MAP2K6